Pathway figure: Schematic of nuclear signaling by the YAP/TAZ and estrogen receptor complex
Paper: Newcomers to the WW Domain–Mediated Network of the Hippo Tumor Suppressor Pathway. Marius Sudol. Genes Cancer. 2010 Nov;1(11):1115-1118. PMC3092277, F3
Automatic matches of the figure's words to Homo sapiens gene names (unchecked): UBE3A, WBP2

Caption: Schematic of nuclear signaling by the YAP/TAZ and estrogen receptor complex. YAP and its ligand, WBP-2, were shown to be a part of the E6-AP and ER-E (estrogen receptor - estrogen) complex and are required for estrogen-mediated gene expression. The nuclear signaling of this multicomponent complex may identify targets for the development of cancer drugs. Other abbreviations are described in the text.
